ARFGEF2: innate immunity interactions
Curated in InnateDB. Organism: Homo sapiens.

ERAP1 physically interacts with ARFGEF2 (physical interaction). coimmunoprecipitation, endothelial cell, umbilical vein endothelial cell line, PMID 17276987
NUCB2 physically interacts with ARFGEF2 (physical interaction). coimmunoprecipitation, endothelial cell, umbilical vein endothelial cell line, PMID 17276987
TNFRSF1A physically interacts with ARFGEF2 (physical interaction). coimmunoprecipitation, epithelial cell, umbilical vein endothelial cell line, PMID 17276987